GMP biosynthesis in Brucella abortus (strain S19)

Class: Purine metabolism

Sub-pathway: GMP from XMP (L-Gln route)
Step 1 of 1: GMP synthase [glutamine-hydrolyzing], gene guaA (BAbS19_II07790), UniProt B2SBN5, EC 6.3.5.2
  XMP + L-glutamine + ATP + H2O = GMP + L-glutamate + AMP + diphosphate + 2 H(+) [RHEA:11680]
  Function: Catalyzes the synthesis of GMP from XMP.
  Evidence for the pathway: by sequence model
